UDP-4-deoxy-4-formamido-beta-L-arabinose biosynthesis in Escherichia coli O127:H6 (strain E2348/69 / EPEC)

Class: Nucleotide-sugar biosynthesis

Sub-pathway: UDP-4-deoxy-4-formamido-beta-L-arabinose from UDP-alpha-D-glucuronate
Step 1 of 3: Bifunctional polymyxin resistance protein ArnA, gene arnA (E2348C_2399), UniProt B7UFR7, EC 2.1.2.13, 1.1.1.305
  UDP-alpha-D-glucuronate + NAD(+) = UDP-beta-L-threo-pentopyranos-4-ulose + CO2 + NADH [RHEA:24702]
  UDP-4-amino-4-deoxy-beta-L-arabinose + (6R)-10-formyltetrahydrofolate = UDP-4-deoxy-4-formamido-beta-L-arabinose + (6S)-5,6,7,8-tetrahydrofolate + H(+) [RHEA:24706]
  Function: Bifunctional enzyme that catalyzes the oxidative decarboxylation of UDP-glucuronic acid (UDP-GlcUA) to UDP-4-keto-arabinose (UDP-Ara4O) and the addition of a formyl group to UDP-4-amino-4-deoxy-L-arabinose (UDP-L-Ara4N) to form UDP-L-4-formamido-arabinose (UDP-L-Ara4FN). The modified arabinose is attached to lipid A and is required for resistance to polymyxin and cationic antimicrobial peptides.
  Evidence for the pathway: by sequence model
Step 2 of 3: UDP-4-amino-4-deoxy-L-arabinose--oxoglutarate aminotransferase, gene arnB (E2348C_2397), UniProt B7UFR5, EC 2.6.1.87
  UDP-4-amino-4-deoxy-beta-L-arabinose + 2-oxoglutarate = UDP-beta-L-threo-pentopyranos-4-ulose + L-glutamate [RHEA:24710]
  Cofactors: pyridoxal 5'-phosphate
  Evidence for the pathway: by sequence model
Step 3 of 3: Bifunctional polymyxin resistance protein ArnA, gene arnA (E2348C_2399), UniProt B7UFR7, EC 2.1.2.13, 1.1.1.305
  UDP-alpha-D-glucuronate + NAD(+) = UDP-beta-L-threo-pentopyranos-4-ulose + CO2 + NADH [RHEA:24702]
  UDP-4-amino-4-deoxy-beta-L-arabinose + (6R)-10-formyltetrahydrofolate = UDP-4-deoxy-4-formamido-beta-L-arabinose + (6S)-5,6,7,8-tetrahydrofolate + H(+) [RHEA:24706]
  Function: Bifunctional enzyme that catalyzes the oxidative decarboxylation of UDP-glucuronic acid (UDP-GlcUA) to UDP-4-keto-arabinose (UDP-Ara4O) and the addition of a formyl group to UDP-4-amino-4-deoxy-L-arabinose (UDP-L-Ara4N) to form UDP-L-4-formamido-arabinose (UDP-L-Ara4FN). The modified arabinose is attached to lipid A and is required for resistance to polymyxin and cationic antimicrobial peptides.
  Evidence for the pathway: by sequence model
